10-hydroperoxy-8,12-octadecadienoic acid
Rattus norvegicus, Comparative Toxicogenomics Database, MeSH C058335

Effects on cell and tissue processes:
- [methylmercuric chloride affects lipid metabolic process] which results in decreased abundance of 10-hydroperoxy-8,12-octadecadienoic acid, in Feces (PMID 31918252)
